a cis,cis-delta15,27-3-hydroxyC46:2-[acp] (cpd28401) in ModelSEED biochemistry

formula C60H112N3O10PR2S, charge 0; SMILES *[NH2+][C@@H](COP(=O)([O-])OCC(C)(C)[C@@H](O)C(=O)NCCC(=O)NCCSC(=O)C[C@H](O)CCCCCCCCCCC/C=C\CCCCCCCCCC/C=C\CCCCCCCCCCCCCCCCCC)C(*)=O

Synonyms: cis-cis-D15-27-3-hydroxyC46-2-ACPs

MetaCyc cis-cis-D15-27-3-hydroxyC46-2-ACPs

Formed in:
- NADPH + H+ + a cis,cis-delta15,27-3-oxo-C46:2-[acp] <=> NADP + a cis,cis-delta15,27-3-hydroxyC46:2-[acp] (rxn26668, EC 1.1.1.100)
Consumed in:
- a cis,cis-delta15,27-3-hydroxyC46:2-[acp] <=> H2O + a trans-delta2-cis,cis-delta15,27-C46:3-[acp] (rxn26677)